equatorin
KEGG ortholog K19920
Symbol: EQTN

Functional classification
* KEGG Orthology (KO) > Brite Hierarchies > Protein families: genetic information processing > Membrane trafficking
* KEGG Orthology (KO) > Brite Hierarchies > Protein families: signaling and cellular processes > Cilium and associated proteins
* Membrane trafficking > Exocytosis > Calcium ion-dependent exocytosis > Acrosomal exocytosis proteins
* Cilium and associated proteins > Motile cilia and associated proteins > Sperm associated proteins

Genes in model organisms
* Homo sapiens (human): EQTN
* Mus musculus (house mouse): Eqtn
* Rattus norvegicus (rat): Eqtn

References
* Hao J et al. Equatorin is not essential for acrosome biogenesis but is required for the acrosome reaction. Biochem Biophys Res Commun 444:537-42 (2014) PMID:24480441
